Lanosterol biosynthesis (Human)
GO-CAM causal activity model. Organism: Homo sapiens.

Activities:
1. acetyl-CoA C-acetyltransferase activity, enabled by ACAT2 [PMID 7911016]
   acetyl-CoA(4-) => acetoacetyl-CoA(4-) [GO_REF:0000033, PMID 7911016]
   occurs in: cytoplasm [PMID 7911016]
   part of: lipid metabolic process [PMID 7911016]
2. hydroxymethylglutaryl-CoA synthase activity, enabled by HMGCS1 [PMID 7913309]
   acetyl-CoA(4-) + acetoacetyl-CoA(4-) => (3S)-3-hydroxy-3-methylglutaryl-CoA(5-) [GO_REF:0000033]
   occurs in: cytoplasm [PMID 7913309]
   part of: cholesterol biosynthetic process [PMID 7911016]
3. hydroxymethylglutaryl-CoA reductase (NADPH) activity, enabled by HMGCR [PMID 21357570]
   (3S)-3-hydroxy-3-methylglutaryl-CoA(5-) => (R)-mevalonate [PMID 21357570]
   occurs in: endoplasmic reticulum membrane [PMID 2991281]
   part of: cholesterol biosynthetic process [PMID 23063590]
4. mevalonate kinase activity, enabled by MVK [PMID 1377680]
   (R)-mevalonate => (R)-5-phosphonatomevalonate(3-) [PMID 1377680]
   occurs in: cytosol [PMID 14730012]
   part of: cholesterol biosynthetic process [PMID 1377680]
5. phosphomevalonate kinase activity, enabled by PMVK [PMID 14680974]
   (R)-5-phosphonatomevalonate(3-) => (R)-5-diphosphonatomevalonate(4-) [PMID 14680974]
   occurs in: cytosol [PMID 14729858]
   part of: cholesterol biosynthetic process [PMID 8663599]
6. diphosphomevalonate decarboxylase activity, enabled by MVD [PMID 11792727]
   (R)-5-diphosphonatomevalonate(4-) => isopentenyl diphosphate(3-) [PMID 11792727]
   occurs in: cytoplasm [PMID 14972328]
   part of: cholesterol biosynthetic process [PMID 14680974]
7. isopentenyl-diphosphate delta-isomerase activity, enabled by IDI1 [PMID 8806705]
   isopentenyl diphosphate(3-) => prenyl diphosphate(3-) [PMID 8806705]
   occurs in: cytoplasm [GO_REF:0000033]
   part of: cholesterol biosynthetic process [PMID 8806705]
8. dimethylallyltranstransferase activity, enabled by FDPS [GO_REF:0000033]
   prenyl diphosphate(3-) => geranyl diphosphate(3-) [GO_REF:0000033]
   occurs in: cytoplasm [GO_REF:0000033]
   part of: cholesterol biosynthetic process [PMID 2690933]
9. (2E,6E)-farnesyl diphosphate synthase activity, enabled by FDPS [GO_REF:0000033]
   geranyl diphosphate(3-) => 2-trans,6-trans-farnesyl diphosphate(3-) [GO_REF:0000033]
   occurs in: cytoplasm [GO_REF:0000033]
   part of: cholesterol biosynthetic process [PMID 2690933]
10. squalene synthase [NAD(P)H] activity, enabled by FDFT1 [GO_REF:0000033]
   2-trans,6-trans-farnesyl diphosphate(3-) => squalene [GO_REF:0000033]
   occurs in: endoplasmic reticulum membrane [GO_REF:0000024]
   part of: cholesterol biosynthetic process [GO_REF:0000033]
11. squalene monooxygenase activity, enabled by SQLE [PMID 30626872]
   squalene => (S)-2,3-epoxysqualene [PMID 30626872]
   occurs in: endoplasmic reticulum membrane [PMID 26434806]
   part of: cholesterol biosynthetic process [PMID 33791309]
12. lanosterol synthase activity, enabled by LSS [PMID 26200341]
   (S)-2,3-epoxysqualene => lanosterol [PMID 26200341]
   occurs in: endoplasmic reticulum membrane [PMID 30401459]
   part of: cholesterol biosynthetic process [PMID 17186944]

Gene products: ACAT2, FDFT1, FDPS, HMGCR, HMGCS1, IDI1, LSS, MVD, MVK, PMVK, SQLE